Relations of Homo sapiens SMPD4 in Comparative Toxicogenomics Database, through Pathway Commons
Pathway Commons computed the links between genes from records about chemicals. Many just mean that two genes share a chemical or a treatment in the cited papers.

SMPD4 has its state changed by ABCB1 [PMID 25728017, 28903495]; ALAD [PMID 16341691, 19515364, 20510440, 28903495, 30025905, 30081045]; ALDH2 [PMID 28212632, 28903495]; BACH1 [PMID 28903495, 36096218]; GCLM [PMID 25728017, 28903495]; GSTT1 [PMID 25728017, 28903495]; HECTD4 [PMID 28212632, 28903495]; MT2A [PMID 22005883, 28903495]; MYL2 [PMID 28212632, 28903495]; SLC11A2 [PMID 25483413, 28903495]; SLC4A7 [PMID 17687451, 28903495]; STIM1 [PMID 24953315, 28903495]; TRPC1 [PMID 24953315, 28903495]; VDR [PMID 19515364, 20692022, 23433214, 28903495].
SMPD4 is affected by (+)-catechin [PMID 24763279]; Arsenic [PMID 25304211]; Delta(9)-tetrahydrocannabinol [PMID 29691375]; FR900359 [PMID 37730182]; Vitamin E [PMID 19244175]; aflatoxin B1 [PMID 27153756]; benzo[a]pyrene [PMID 27901495]; bisphenol A [PMID 33376534]; caffeine [PMID 35688186]; diazinon [PMID 22964155]; dicrotophos [PMID 28302478]; doxorubicin [PMID 29803840]; ivermectin [PMID 32959892]; lead(0) [PMID 28903495]; ribonucleotide; sodium arsenite [PMID 34032870]; trichostatin A [PMID 28542535]; valproic acid [PMID 29154799].